The TransMembrane Protein Tmem160 (Tmem160) Family (TC 8.A.184)
============================================================

Transporter Classification Database family. Class 8: Accessory Factors Involved in Transport; subclass 8.A: Auxiliary transport proteins.

The TransMembrane Protein Tmem160 (Tmem160) Family The transmembrane protein, Tmem160, plays a role in nerve injury-induced neuropathic pain. An extensive behavioral assessment suggested a pain modality- and entity-specific phenotype in male Tmem160 global knockout (KO) mice: delayed establishment of tactile hypersensitivity and alterations in self-grooming after nerve injury. In contrast, Tmem160 seems to be dispensable for other nerve injury-induced pain modalities, such as non-evoked and movement-evoked pain, and for other pain entities. Mechanistically, global KO males exhibit dampened neuroimmune signaling and diminished TRPA1-mediated activity (TC# 1.A.4.6.3) in cultured dorsal root ganglia. Neither these changes nor altered pain-related behaviors are observed in global KO female and male peripheral sensory neuron-specific KO mice. Thus, Tmem160 is a sexually dimorphic factor contributing to the establishment, but not maintenance, of discrete nerve injury-induced pain behaviors in male mice (Segelcke et al. 2021). The human ortholog is 188 aas long with 3 TMSs. It shows weak similarity with the N-terminal domain of TC# 1.B.80..2.1 which also seems to have 3 N-terminal TMSs.